TKFC: pathway-derived functional interactions
Reactome functional interaction network. Organism: Homo sapiens.

TKFC is functionally linked, without direction, to [same complex] IFIH1, ISG15.